Left side:
- 1alpha,25-dihydroxy-2beta-(3-hydroxypropoxy)-cholecalciferol [1α,25-dihydroxy-2β-(3-hydroxypropoxy)vitamin D3]: CHEBI:73927; formula C30H50O5, charge 0; SMILES C=C1/C(=C\C=C2/CCC[C@]3(C)[C@@H]([C@H](C)CCCC(C)(C)O)CC[C@@H]23)C[C@@H](O)[C@@H](OCCCO)[C@@H]1O
- O2 [dioxygen]: CHEBI:15379; formula O2, charge 0; SMILES O=O
- 2 x Fe(II)-[cytochrome b5]: GENERIC:10438; reactive part Fe(2+) (CHEBI:29033)
- 2 x H(+) [hydron]: CHEBI:15378; formula H, charge 1; SMILES [H+]
Right side:
- 1alpha,25-dihydroxy-2beta-(1,3-dihydroxypropoxy)-cholecalciferol [1α,25-dihydroxy-2β-(1,3-dihydroxypropoxy)vitamin D3]: CHEBI:146141; formula C30H50O6, charge 0; SMILES C=C1/C(=C\C=C2/CCC[C@]3(C)[C@@H]([C@H](C)CCCC(C)(C)O)CC[C@@H]23)C[C@@H](O)[C@@H](OC(O)CCO)[C@@H]1O
- H2O [water]: CHEBI:15377; formula H2O, charge 0; SMILES O
- 2 x Fe(III)-[cytochrome b5]: GENERIC:10439; reactive part Fe(3+) (CHEBI:29034)
Reaction SMILES (left to right): [H][C@@]12CC[C@]([H])([C@H](C)CCCC(C)(C)O)[C@@]1(C)CCC/C2=C\C=C1\C[C@@H](O)[C@@H](OCCCO)[C@H](O)C1=C.[Fe+2].[Fe+2].O=O.[H+].[H+]>>[H][C@@]12CC[C@]([H])([C@H](C)CCCC(C)(C)O)[C@@]1(C)CCC/C2=C\C=C1\C[C@@H](O)[C@@H](OC(O)CCO)[C@H](O)C1=C.[Fe+3].[Fe+3].[H]O[H]
Status: approved, chemically balanced.

Enzymes curated in Swiss-Prot (1 proteins, 1 organisms):
- Homo sapiens (Human): MSMO1, Methylsterol monooxygenase 1 (Q15800; physiological direction left-to-right; experimental; PMID:26038696)

Literature: PMID:26038696

These participants make up RHEA:62820: 1alpha,25-dihydroxy-2beta-(3-hydroxypropoxy)-cholecalciferol + 2 Fe(II)-[cytochrome b5] + O2 + 2 H(+) = 1alpha,25-dihydroxy-2beta-(1,3-dihydroxypropoxy)-cholecalciferol + 2 Fe(III)-[cytochrome b5] + H2O
